HOXD13: pathway-derived functional interactions
Reactome functional interaction network. Organism: Homo sapiens.

- HOXD13 is acted on by [expression control] CTBP2, TCF12.